Reactions and enzymes of one metabolic pathway
- nicotinate-nucleotide-dimethylbenzimidazole phosphoribosyltransferase (EC 2.4.2.21) [Escherichia coli K-12 cobT]; nicotinate D-ribonucleotide:phenol phospho-D-ribosyltransferase (EC 2.4.2.55): beta-nicotinate D-ribonucleotide + 5,6-dimethylbenzimidazole = nicotinate + alpha-ribazole 5'-phosphate + H+
   note: natural substrates
   ids: KEGG R04148; MetaCyc DMBPPRIBOSYLTRANS-RXN; SABIO-RK 3868; BRENDA BR44272
- adenosylcobinamide-GDP ribazoletransferase (EC 2.7.8.26) [Escherichia coli K-12 cobS]: adenosylcobinamide-GDP + alpha-ribazole 5'-phosphate = GMP + adenosylcobalamin 5'-phosphate
   note: natural substrates
   ids: MetaCyc COBALAMIN5PSYN-RXN; SABIO-RK 14707; BRENDA BS370846
- adenosylcobalamin/alpha-ribazole phosphatase (EC 3.1.3.73) [Escherichia coli K-12 cobC]: adenosylcobalamin 5'-phosphate + H2O = coenzyme B12 + phosphate
   note: natural substrates
   ids: MetaCyc RXN-8770; BRENDA BR49541
Gene names in square brackets are Swiss-Prot proteins with that EC number.

Pathway: adenosylcobalamin biosynthesis from adenosylcobinamide-GDP I (MetaCyc pathway; reactions matched in BKMS-react)